Type: protein
Organism: Homo sapiens

Curated causal relations that act on it:
1. (2S)-2-[[2-(2,3-dihydro-1H-inden-5-yloxy)-9-[(4-phenylphenyl)methyl]-6-purinyl]amino]-3-phenyl-1-propanol (chemical) down-regulates the activity of [this protein] by chemical inhibition.
  Evidence (PMID 17460038; Homo sapiens, HEK-293 cell): Through affinity chromatography and subsequent functional assays, we showed that QS11 binds and inhibits the GTPase activating protein of ADP-ribosylation factor 1 ([this protein]), suggesting that QS11 modulates Wnt/beta-catenin signaling through an effect on protein trafficking. Consistent with its function as an ARFGAP inhibitor, QS11 inhibits migration of ARFGAP overexpressing breast cancer cells
2. LRRK2 (Leucine-rich repeat serine/threonine-protein kinase 2) down-regulates [this protein] by phosphorylation.
  Evidence (PMID 22423108; Homo sapiens): [this protein] is an lrrk2 kinase substrate whose gap activity is inhibited by lrrk2. The phosphorylation of [this protein] by lrrk2 was subjected to mass spectrometry to determine the sites of phosphorylation. There was 95.3% coverage and serines(s155, s246, s284) and threonine (t189, t216, t292) are phosphorylated by lrrk2. Mutational analysis of these serine and threonine amino acids to alanine reveals that no single amino acid is the predominant phospho-amino acid.
  Evidence (PMID 22363216; Homo sapiens, neuron, brain): [this protein] is an lrrk2 kinase substrate whose gap activity is inhibited by lrrk2. The phosphorylation of [this protein] by lrrk2 was subjected to mass spectrometry to determine the sites of phosphorylation. There was 95.3% coverage and serines(s155, s246, s284) and threonine (t189, t216, t292) are phosphorylated by lrrk2. Mutational analysis of these serine and threonine amino acids to alanine reveals that no single amino acid is the predominant phospho-amino acid.

Regulated entity: ARFGAP1
Identifier: Q8N6T3
Protein name: ADP-ribosylation factor GTPase-activating protein 1